Organism: Pseudomonas aeruginosa PAO1
Source: PAMDB

Proteins
Uroporphyrinogen-III synthase (hemD, PA5259); Porphobilinogen deaminase (hemC, PA5260); Delta-aminolevulinic acid dehydratase (hemB, PA5243); Glutamate-1-semialdehyde 2,1-aminomutase (hemL, PA3977); Glutamyl-tRNA reductase (hemA, PA4666); Glutamyl-tRNA synthetase (gltX, PA3134); Uroporphyrinogen decarboxylase (hemE, PA5034); Ferrochelatase (hemH, PA4655); Coproporphyrinogen-III oxidase, aerobic (hemF, PA0024); Oxygen-independent coproporphyrinogen-III oxidase (hemN, PA1546); Oxygen-independent coproporphyrinogen-III oxidase-like protein yggW (yggW, PA0386)

Metabolites
protoheme+IX; oxygen; protoporphyrinogen+IX; protoporphyrin+IX; hydrogen+peroxide; coproporphyrinogen+III; CO2; ATP; L-glutamate; diphosphate; AMP; NADP+; NADPH; glutamate-1-semialdehyde; 5-amino-levulinate; H+; porphobilinogen; ammonium; hydroxymethylbilane; uroporphyrinogen-III; H2O

Pathway: superpathay of heme biosynthesis from glutamate (PWY-5918)